PLPP1 (Phospholipid phosphatase 1, O14494), Homo sapiens
========================================================

Lipid metabolism enzyme curated in SwissLipids (SLP:000000160). Curated reactions: 6.

- H2O + 1,2-di-(9Z-octadecenoyl)-sn-glycero-3-phosphate => 1,2-di-(9Z-octadecenoyl)-sn-glycerol + phosphate [RHEA:43245]
- 1 H2O + 1 (9Z)-octadecenoyl-sn-glycero-3-phosphate => 1 (9Z)-octadecenoylglycerol + 1 phosphate [RHEA:50885]
- Ceramide phosphate (d18:1(4E)) + H2O => phosphate + Ceramide (d18:1(4E)) [RHEA:33744]
- 1,2-dihexadecanoyl-sn-glycero-3-phosphate + H2O => 1,2-dihexadecanoyl-sn-glycerol + phosphate [RHEA:43237]
- H2O + N-(octanoyl)-sphing-4-enine-1-phosphate => N-octanoylsphing-4-enine + phosphate [RHEA:62041]
- H2O + N-(9Z-octadecenoyl)-ethanolamine phosphate => N-(9Z-octadecenoyl) ethanolamine + phosphate [RHEA:62161]